Menaquinone biosynthesis in Alkalihalophilus pseudofirmus (strain ATCC BAA-2126 / JCM 17055 / OF4) (Bacillus pseudofirmus)

Class: Quinol/quinone metabolism

Sub-pathway: menaquinol from 1,4-dihydroxy-2-naphthoate
Step 2 of 2: Demethylmenaquinone methyltransferase, gene menG (BpOF4_15400), UniProt P94298, EC 2.1.1.163
  a 2-demethylmenaquinol + S-adenosyl-L-methionine = a menaquinol + S-adenosyl-L-homocysteine + H(+) [RHEA:42640]
  Function: Methyltransferase required for the conversion of demethylmenaquinol (DMKH2) to menaquinol (MKH2).
  Evidence for the pathway: by sequence model
